Sodium chloride promotes macrophage pyroptosis and aggravates rheumatoid arthritis by activating SGK1 through GABA receptors Slc6a12
Sodium chloride promotes macrophage pyroptosis and aggravates rheumatoid arthritis by activating SGK1 through GABA receptors Slc6a12. Xianzheng Zhang, et al. Int J Biol Sci. 2024;20(8). PMC11186373, F8

Schematic illustration of high salt diet promoting RA progression: high concentration of sodium ions enters into macrophages in synovial tissues through the sodium ion transporter Slc6a12, which activates SGK1 by promoting phosphorylation of SGK1, followed by the production of large amounts of inflammatory cytokines IL-1β and IL-18 by promoting classical pyroptosis pathway through the MAPK p38 and NF-κB p65 signaling pathways, which aggravates the synovial inflammation

Automatic matches of the figure's words to Homo sapiens gene names (unchecked): SGK1, SLC6A12, GSDMD
